RHEA:83223: (4Z)-hexadecenoyl-CoA + oxidized [electron-transfer flavoprotein] + H(+) = (2E,4Z)-hexadecadienoyl-CoA + reduced [electron-transfer flavoprotein]

Left side:
- (4Z)-hexadecenoyl-CoA [(4Z)-hexadec-4-enoyl-CoA(4−)]: CHEBI:232775; formula C37H60N7O17P3S, charge -4; SMILES CCCCCCCCCCC/C=C\CCC(=O)SCCNC(=O)CCNC(=O)[C@H](O)C(C)(C)COP(=O)([O-])OP(=O)([O-])OC[C@H]1O[C@@H](n2cnc3c(N)ncnc32)[C@H](O)[C@@H]1OP(=O)([O-])[O-]
- oxidized [electron-transfer flavoprotein]: GENERIC:10685; reactive part FAD (CHEBI:57692)
- H(+) [hydron]: CHEBI:15378; formula H, charge 1; SMILES [H+]
Right side:
- (2E,4Z)-hexadecadienoyl-CoA [(2E,4Z)-hexadecadi-2,4-enoyl-CoA(4−)]: CHEBI:232776; formula C37H58N7O17P3S, charge -4; SMILES CCCCCCCCCCC/C=C\C=C\C(=O)SCCNC(=O)CCNC(=O)[C@H](O)C(C)(C)COP(=O)([O-])OP(=O)([O-])OC[C@H]1O[C@@H](n2cnc3c(N)ncnc32)[C@H](O)[C@@H]1OP(=O)([O-])[O-]
- reduced [electron-transfer flavoprotein]: GENERIC:10686; reactive part FADH2 (CHEBI:58307)
Reaction SMILES (left to right): CCCCCCCCCCC/C=C\CCC(=O)SCCNC(=O)CCNC(=O)[C@H](O)C(C)(C)COP(=O)([O-])OP(=O)([O-])OC[C@H]1O[C@@H](N2C=NC3=C2N=CN=C3N)[C@H](O)[C@@H]1OP(=O)([O-])[O-].CC1=CC2=C(C=C1C)N(C[C@H](O)[C@H](O)[C@H](O)COP(=O)([O-])OP(=O)([O-])OC[C@H]1O[C@@H](N3C=NC4=C3N=CN=C4N)[C@H](O)[C@@H]1O)C1=NC(=O)[N-]C(=O)C1=N2.[H+]>>CCCCCCCCCCC/C=C\C=C\C(=O)SCCNC(=O)CCNC(=O)[C@H](O)C(C)(C)COP(=O)([O-])OP(=O)([O-])OC[C@H]1O[C@@H](N2C=NC3=C2N=CN=C3N)[C@H](O)[C@@H]1OP(=O)([O-])[O-].CC1=CC2=C(C=C1C)N(C[C@H](O)[C@H](O)[C@H](O)COP(=O)([O-])OP(=O)([O-])OC[C@H]1O[C@@H](N3C=NC4=C3N=CN=C4N)[C@H](O)[C@@H]1O)C1=C(N2)C(=O)NC(=O)N1
Status: preliminary, chemically balanced.
Gene Ontology function: GO:0004466 long-chain fatty acyl-CoA dehydrogenase activity
Comment: Inferred from experimental evidence in parent RHEA:17721.
Specific form of: a long-chain 2,3-saturated fatty acyl-CoA + oxidized [electron-transfer flavoprotein] + H(+) = a long-chain (2E)-enoyl-CoA + reduced [electron-transfer flavoprotein] (RHEA:17721)

Enzymes curated in Swiss-Prot (13 proteins, 6 organisms):
- Bos taurus (Bovine): ACADVL, Very long-chain specific acyl-CoA dehydrogenase, mitochondrial (P48818; physiological direction left-to-right; by similarity)
- Homo sapiens (Human): ACADL, Long-chain specific acyl-CoA dehydrogenase, mitochondrial (P28330; physiological direction left-to-right; curator inference; PMID:17564966); ACADVL, Very long-chain acyl-CoA dehydrogenase, mitochondrial (P49748; physiological direction left-to-right; curator inference; PMID:17564966); ACAD9, Complex I assembly factor ACAD9, mitochondrial (Q9H845; physiological direction left-to-right; curator inference; PMID:16020546, PMID:17564966)
- Macaca fascicularis (Crab-eating macaque) (Cynomolgus monkey): ACADL, Long-chain specific acyl-CoA dehydrogenase, mitochondrial (Q60HI0; physiological direction left-to-right; by similarity); ACADVL, Very long-chain specific acyl-CoA dehydrogenase, mitochondrial (Q8HXY7; physiological direction left-to-right; by similarity)
- Mus musculus (Mouse): Acadvl, Very long-chain specific acyl-CoA dehydrogenase, mitochondrial (P50544; physiological direction left-to-right; by similarity); Acadl, Long-chain specific acyl-CoA dehydrogenase, mitochondrial (P51174; physiological direction left-to-right; by similarity); Acad9, Complex I assembly factor ACAD9, mitochondrial (Q8JZN5; physiological direction left-to-right; by similarity)
- Rattus norvegicus (Rat): Acad9, Complex I assembly factor ACAD9, mitochondrial (B1WC61; physiological direction left-to-right; by similarity); Acadl, Long-chain specific acyl-CoA dehydrogenase, mitochondrial (P15650; physiological direction left-to-right; by similarity); Acadvl, Very long-chain specific acyl-CoA dehydrogenase, mitochondrial (P45953; physiological direction left-to-right; by similarity)
- Sus scrofa (Pig): ACADL, Long-chain specific acyl-CoA dehydrogenase, mitochondrial (P79274; physiological direction left-to-right; by similarity)

Literature: PMID:26474213
